# TRIM72
Type: protein
Organism: Homo sapiens
Identifier: Q6ZMU5
Protein name: Tripartite motif-containing protein 72

Curated causal relations that act on it:
Ub:E2 (complex: E2 conjugating enzyme, Ubiquitin) up-regulates the activity of TRIM72 by ubiquitination.
  Evidence (PMID 34199813; Homo sapiens): The ubiquitination process is mediated sequentially by three classes of enzymes consisting of a Ub-activating enzyme E1, a Ub-conjugating enzyme E2, and a Ub ligase E3. Ub is first activated by E1 in an adenosine 5′-triphosphate (ATP)-dependent manner t